Reaction: ATP [side 1] + arginine [side 2] = ADP [side 1] + arginine [side 1]
Not balanced or not checked. Transport between compartments.

The same reaction in each source database:
- ModelSEED: ATP [inside] + Amino acid(Arg-) [outside] = ADP [inside] + Amino acid(Arg-) [inside]

Names: JM_Cre_658

Source identifiers: ModelSEED rxn34137
MetaNetX MNXR180586
